Receptor-type tyrosine-protein phosphatase C (gene PTPRC, UniProt P08575, HMDBP02584, locus 1q31-q32); also called CD45 antigen, L-CA, Leukocyte common antigen, T200

Organism: Homo sapiens
Type: enzyme
EC: 3.1.3.48
Location: Membrane; Single-pass type I membrane protein; Membrane raft
General function: Involved in phosphatase activity
Specific function: Protein tyrosine-protein phosphatase required for T-cell activation through the antigen receptor. Acts as a positive regulator of T-cell coactivation upon binding to DPP4. The first PTPase domain has enzymatic activity, while the second one seems to affect the substrate specificity of the first one. Upon T-cell activation, recruits and dephosphorylates SKAP1 and FYN. Dephosphorylates LYN, and thereby modulates LYN activity (By similarity).
Domains: fn3 (PF00041), Y_phosphatase (PF00102), CD45 (PF12567), PTP_N (PF12453)

Reactions
Protein tyrosine phosphate + Water = protein tyrosine + Phosphate (experimental data)

Pathways
Cell adhesion molecules (map04514); Fc gamma R-mediated phagocytosis (map04666); Primary immunodeficiency (map05340); T cell receptor signaling pathway (map04660)

Associated metabolites
Phosphate; Water

Gene Ontology
Biological process: response to gamma radiation; negative regulation of T cell mediated cytotoxicity; release of sequestered calcium ion into cytosol; T cell receptor signaling pathway; positive regulation of protein kinase activity; positive thymic T cell selection; immunoglobulin biosynthetic process; leukocyte cell-cell adhesion; axon guidance; negative regulation of protein autophosphorylation; T cell proliferation; activation of MAPK activity; T cell differentiation; B cell receptor signaling pathway; regulation of S phase; positive regulation of alpha-beta T cell proliferation; negative regulation of cell adhesion involved in substrate-bound cell migration; B cell differentiation; positive regulation of T cell proliferation; positive regulation of apoptotic process; negative thymic T cell selection; stem cell development; regulation of B cell differentiation; positive regulation of T cell mediated cytotoxicity; positive regulation of stem cell proliferation; positive regulation of isotype switching to IgG isotypes; positive regulation of humoral immune response mediated by circulating immunoglobulin; positive regulation of hematopoietic stem cell migration; positive regulation of gamma-delta T cell differentiation; positive regulation of antigen receptor-mediated signaling pathway; positive regulation of B cell proliferation; negative regulation of cytokine-mediated signaling pathway; heterotypic cell-cell adhesion; hematopoietic progenitor cell differentiation; bone marrow development; B cell proliferation; negative regulation of peptidyl-tyrosine phosphorylation; regulation of B cell receptor signaling pathway; negative regulation of protein kinase activity; defense response to virus
Cellular component: external side of plasma membrane; membrane raft; integral to plasma membrane; focal adhesion
Function: hydrolase activity, acting on ester bonds; phosphatase activity; phosphoric ester hydrolase activity; hydrolase activity; catalytic activity; phosphoprotein phosphatase activity; protein tyrosine phosphatase activity
Molecular function: heparin binding; transmembrane receptor protein tyrosine phosphatase activity
Process: metabolic process; phosphorus metabolic process; cellular metabolic process; protein amino acid dephosphorylation; dephosphorylation; phosphate metabolic process

References
PMID 19159218, PMID 19349973, PMID 14702039, PMID 19690332, PMID 15302935, PMID 16959974, PMID 19367720, PMID 12676959, PMID 2824653, PMID 2956090, PMID 2531281, PMID 2971730, PMID 2845400, PMID 1695146, PMID 11909961, PMID 15684325, PMID 11101853, PMID 11145714